Candidate Homo sapiens genes, from OCR of the figure and alias matching: DKK1, APC, CTNNB1, LRP6, LRP5

Caption: The canonical WNT/β-catenin pathway. WNT (−). Under physiologic circumstances, the cytoplasmic β-catenin is linked to its destruction complex, consisting of APC, AXIN, and GSK-3β. After CK-1 phosphorylates on Ser45 residue, β-catenin is phosphorylated on Thr41, Ser37, and Ser33 residues by GSK-3β. Thus, phosphorylated β-catenin is destroyed into the proteasome. Then, cytoplasmic level of β-catenin is kept low in the non-presence of WNT ligands. If β-catenin is not accumulated in the nucleus, the TCF/LEF complex does not stimulate the target genes. DKK1 inhibits the WNT/β-catenin pathway through the bind to WNT ligands or LRP5/6. WNT (+). When WNT ligands activate both FZD and LRP5/6, DSH is stimulated and phosphorylated by FZD. Phosphorylated DSH in turn activates AXIN, which comes off β-catenin destruction complex. Thus, β-catenin escapes from phosphorylation and then accumulates in the cytoplasm. The accumulated cytosolic β-catenin moves into the nucleus, where it interacts with TCF/LEF and stimulates the transcription of target genes.
Paper: Targeting the Canonical WNT/β-Catenin Pathway in Cancer Treatment Using Non-Steroidal Anti-Inflammatory Drugs. Alexandre Vallée, et al. Cells. 2019 Jul;8(7):726. PMC6679009, F2
Pathway figure: Canonical WNT/Beta-catenin pathway
